A pathway in Homo sapiens.

How the pathway is wired:
- (SUFU, GLI1, GLI2, GLI3, KIF7) leads to Activated form (GLI1, GLI2, GLI3) + SUFU {Ub at Lys257} (promoted by (ARRB1, KIF3A, ARRB2); dashed line)
- Activated form (GLI1, GLI2, GLI3) leads to Degradation (catalysed by (SPOP, SPOPL, CUL3); dashed line)
- Activated form (GLI1, GLI2, GLI3) -> (GLI1, GLI2, GLI3) (transcription/translation)
- Activated form (GLI1, GLI2, GLI3) -> (CCND1, CCND2) (transcription/translation)
- Activated form (GLI1, GLI2, GLI3) -> (PTCH1, PTCH2) (transcription/translation)
- Activated form (GLI1, GLI2, GLI3) -> BCL2 [nucleus] (transcription/translation)
- Activated form (GLI1, GLI2, GLI3) -> HHIP [nucleus] (transcription/translation)
- HH-producing cell leads to (DHH, SHH, IHH)
- (DHH, SHH, IHH) leads to (GAS1, LRP2, CDON, BOC)
- (DHH, SHH, IHH) leads to (PTCH1, PTCH2)
- (PTCH1, PTCH2) leads to (PTCH1 {Ub}, PTCH2 {Ub}) (dashed line)
- (PTCH1 {Ub}, PTCH2 {Ub}) leads to Degradation (dashed line)
- (EVC, EVC2) -- SMO
- SMO -- (ARRB1, KIF3A, ARRB2)
- SMO inhibits (PRKACA, PRKACB, PRKACG)
- (ARRB1, KIF3A, ARRB2) -- GPR161
- GPR161 leads to GPR161 (dashed line)
- HHIP inhibits (DHH, SHH, IHH)
- SMO leads to SMO (dashed line)
- (CSNK1G2, GRK2, CSNK1A1L, CSNK1A1, CSNK1G3, CSNK1D, CSNK1G1, CSNK1E, GRK3) leads to SMO
- (SPOP, SPOPL, CUL3) leads to SUFU {Ub at Lys257}
- SUFU {Ub at Lys257} leads to Degradation (dashed line)
- FBXL17 leads to SUFU {Ub at Lys257} (PMID 27234298)
- (SMURF1, SMURF2) leads to (PTCH1 {Ub}, PTCH2 {Ub})

Members (43): CSNK1G2, GRK2, FBXL17, GAS1, SUFU, CSNK1A1L, HHIP, ARRB1, PRKACA, GLI1, KIF3A, CSNK1A1, PTCH1, SMO, EVC, CSNK1G3, CSNK1D, CSNK1G1, CSNK1E, DHH, SHH, IHH, PTCH2, SMURF1, SMURF2, LRP2, CDON, BOC, EVC2, PRKACB, PRKACG, GRK3, ARRB2, GLI2, GLI3, KIF7, GPR161, SPOP, SPOPL, CUL3, CCND1, CCND2, BCL2

Pathway name: Hedgehog signaling
Organism: Homo sapiens. WikiPathways WP4249.
Classified as: Hedgehog signaling pathway; signaling pathway pertinent to development; signaling pathway

In the absence of the Hh ligand, the receptor PTCH (Patched) acts to prevent high expression and activity of SMO (Smoothened). When Hh is bound, the repression of SMO is relieved which leads to activation of the GLI transcription factors: activators Gli1 and Gli2 and repressor Gli3. Activated GLI then controls the transcription of hedgehog target genes.

Pathway adapted from KEGG.

Diagram labels: Cilium; Cytoplasm; Nucleus
References:
- Raducu M et al. (2016) SCF (Fbxl17) ubiquitylation of Sufu regulates Hedgehog signaling and medulloblastoma development. EMBO J. PMID 27234298
- Hedgehog signaling pathway http://www.genome.jp/kegg-bin/show_pathway?hsa04340. KEGG Pathway hsa04340